# O1a-O2a:*-C1b:C8y-C8y
KEGG reaction class RC01372 (atom-type changes at the reaction centre, the different atoms and the matched atoms)

Substrate-product pairs
  2,4,5-Trichlorophenoxyacetic acid / 2,4,5-Trichlorophenol
  gamma-Glutamyltyramine / (4-{4-[2-(gamma-L-Glutamylamino)ethyl]phenoxymethyl}furan-2-yl)methanamine
  4-Chlorophenol / 4-Chlorophenoxyacetate
  Isonocardicin A / Nocardicin E
  Rifamycin B / Rifamycin
  2,4-Dichlorophenol / 2,4-Dichlorophenoxyacetate
  2-O,3-Dimethylflaviolin / 7-O-Geranyl-2-O,3-dimethylflaviolin
  L-Tyrosine / 4-O-Dimethylallyl-L-tyrosine
  Isonocardicin C / Nocardicin G

Reactions
  2,4,5-Trichlorophenoxyacetic acid + Oxygen + NADH + H+ <=> 2,4,5-Trichlorophenol + Glyoxylate + NAD+ + H2O (R05418)
  [5-(Aminomethyl)furan-3-yl]methyl diphosphate + gamma-Glutamyltyramine <=> (4-{4-[2-(gamma-L-Glutamylamino)ethyl]phenoxymethyl}furan-2-yl)methanamine + Diphosphate (R11040)
  4-Chlorophenoxyacetate + 2-Oxoglutarate + Oxygen <=> 4-Chlorophenol + Glyoxylate + Succinate + CO2 (R05493)
  S-Adenosyl-L-methionine + Nocardicin E <=> 5'-Methylthioadenosine + Isonocardicin A (R03072)
  Rifamycin <=> Rifamycin B (R06600)
  2,4-Dichlorophenoxyacetate + 2-Oxoglutarate + Oxygen <=> 2,4-Dichlorophenol + Glyoxylate + Succinate + CO2 (R05419)
  Geranyl diphosphate + 2-O,3-Dimethylflaviolin <=> Diphosphate + 7-O-Geranyl-2-O,3-dimethylflaviolin (R11087)
  Dimethylallyl diphosphate + L-Tyrosine <=> Diphosphate + 4-O-Dimethylallyl-L-tyrosine (R10968)
  S-Adenosyl-L-methionine + Nocardicin G <=> 5'-Methylthioadenosine + Isonocardicin C (R10881)

Pathways
  Monobactam biosynthesis (rn00261)
  Chlorocyclohexane and chlorobenzene degradation (rn00361)
  Methane metabolism (rn00680)
  Biosynthesis of ansamycins (rn01051)
  Metabolic pathways (rn01100)
  Biosynthesis of secondary metabolites (rn01110)
  Microbial metabolism in diverse environments (rn01120)
  Degradation of aromatic compounds (rn01220)
  Biosynthesis of cofactors (rn01240)

Orthologs
  2,4-dichlorophenoxyacetate dioxygenase [EC:1.14.11.83] (K06912)
  (4-(4-[2-(gamma-L-glutamylamino)ethyl]phenoxymethyl)furan-2-yl)methanamine synthase [EC:2.5.1.131] (K07072)
  2,4,5-trichlorophenoxyacetic acid oxygenase 1 [EC:1.14.13.-] (K15243)
  2,4,5-trichlorophenoxyacetic acid oxygenase 2 [EC:1.14.13.-] (K15244)
  isonocardicin synthase [EC:2.5.1.38] (K19104)
